TGFA (transforming growth factor, alpha)
Signalling relations curated in SPIKE. Organism: Homo sapiens.

- Upstream: TP53 activates (+) TGFA by transcription regulation. Automated transfer [Riley 2008, PMID 18431400]
- Upstream: HNF4A regulates (effect not stated) TGFA by transcription regulation [Grigo 2008, PMID 18163890]
- Downstream: TGFA activates (+) ERBB2 by physical interaction [Xu 2000, PMID 10918572]
- Downstream: TGFA activates (+) EGFR by physical interaction [Jorissen 2003, PMID 12648464]
- Interacts with: EGFR (Y2H) [PMID 12648464, 17145710]; MAGI3 [PMID 15652357]; MAGI2 [PMID 15652357]